Organism: Homo sapiens

Causal relations, from stimulus to outcome:
1. S (Spike glycoprotein, Severe acute respiratory syndrome coronavirus 2) [extracellular] is a component of CoV2 Spike protein-ACE2 (complex) [receptor].
  Evidence (PMID 32155444; Chlorocebus aethiops, Vero cell): We report here that ACE2 could mediate SARS-CoV-2 S-mediated entry into cells, establishing it as a functional receptor for this newly emerged coronavirus. The SARS-CoV-2 SB engages human ACE2 (hACE2) with comparable affinity to SARS-CoV SB from viral isolates associated with the 2002–2003 epidemic (i.e., binding with high affinity to hACE2). Tight binding to hACE2 could partially explain the efficient transmission of SARS-CoV-2 in humans, as was the case for SARS-CoV.
2. ACE2 (Angiotensin-converting enzyme 2) [receptor] is a component of CoV2 Spike protein-ACE2 (complex) [receptor].
  Evidence (PMID 32155444; Chlorocebus aethiops, Vero cell): We report here that ACE2 could mediate SARS-CoV-2 S-mediated entry into cells, establishing it as a functional receptor for this newly emerged coronavirus. The SARS-CoV-2 SB engages human ACE2 (hACE2) with comparable affinity to SARS-CoV SB from viral isolates associated with the 2002–2003 epidemic (i.e., binding with high affinity to hACE2). Tight binding to hACE2 could partially explain the efficient transmission of SARS-CoV-2 in humans, as was the case for SARS-CoV.
3. SMAD3 (SMAD family member 3) is a component of SMAD3/SMAD4 (complex) [nuclear factor].
  Evidence (PMID 9843571; Homo sapiens): TGF-beta treatment initiates a kinase cascade that results in the phosphorylation of Smad3, followed by its heteromerization with Smad4 and subsequent translocation into the nucleus.
4. aloxistatin (chemical) [extracellular] down-regulates the activity of CTSB by chemical inhibition.
  Evidence (PMID 32142651; Homo sapiens, HEK-293 cell): Full inhibition was attained when camostat mesylate and E-64d, an inhibitor of CatB/L, were added (Figure 4A; Figure S3B), indicating that SARS-2-S can use both CatB/L as well as TMPRSS2 for priming in these cell lines.
5. aloxistatin (chemical) [extracellular] down-regulates the activity of CTSL by chemical inhibition.
  Evidence (PMID 32142651; Homo sapiens, HEK-293 cell): Full inhibition was attained when camostat mesylate and E-64d, an inhibitor of CatB/L, were added (Figure 4A; Figure S3B), indicating that SARS-2-S can use both CatB/L as well as TMPRSS2 for priming in these cell lines.
6. chloroquine (chemical) [extracellular] down-regulates the activity of ACE2 [receptor] by chemical inhibition.
  Evidence (PMID 32020029; Chlorocebus aethiops): Chloroquine is known to block virus infection by increasing endosomal pH required for virus/cell fusion, as well as interfering with the glycosylation of cellular receptors of SARS-CoV. Our time-of-addition assay demonstrated that chloroquine functioned at both entry, and at post-entry stages of the 2019-nCoV infection in Vero E6 cells
7. Camostat (chemical) [extracellular] down-regulates the activity of TMPRSS2 [receptor] by chemical inhibition.
  Evidence (PMID 32142651; Homo sapiens, CACO-2 cell): Indeed, the clinically proven serine protease inhibitor camostat mesylate, which is active against TMPRSS2 (Kawase et al., 2012), partially blocked SARS-2-S-driven entry into Caco-2 (Figure S3 B) and Vero-TMPRSS2 cells (Figure 4 A). Full inhibition was attained when camostat mesylate and E-64d, an inhibitor of CatB/L, were added (Figure 4A; Figure S3B), indicating that SARS-2-S can use both CatB/L as well as TMPRSS2 for priming in these cell lines.
8. SDCBP (Syntenin-1) [extracellular] up-regulates the activity of p38 (protein family) (indirect).
  Evidence (PMID 25122212; Chlorocebus aethiops, Vero cell): Overall, these results support the hypothesis that the interaction of E protein PBM with syntenin facilitates the recruitment of syntenin in the cytosol and leads to p38 MAPK activation.
9. REN (Renin) [extracellular] up-regulates the quantity of Angiotensin-1 [extracellular] by cleavage.
  Evidence (PMID 32201502; Homo sapiens): Renin is an aspartic protease that enzymatically cleaves its substrate angiotensinogen, which is produced by the liver, to form an inactive peptide: angiotensin (Ang)I or Ang (1–10).
10. AGT (Angiotensinogen) [extracellular] up-regulates the activity of REN [extracellular] by binding.
  Evidence (PMID 32201502; Homo sapiens): Renin is an aspartic protease that enzymatically cleaves its substrate angiotensinogen, which is produced by the liver, to form an inactive peptide: angiotensin (Ang)I or Ang (1–10).
11. Angiotensin-1 (Angiotensinogen) [extracellular] up-regulates the activity of ACE2 [receptor] by binding.
  Evidence (PMID 32201502; Homo sapiens): At first, ACE2 has been demonstrated to induce conversion of Ang I into Ang (1–7) by means of intermediate production of Ang (1–9), a fragment with unknown function.
12. Angiotensin-1 [extracellular] up-regulates the activity of ACE [receptor] by binding.
  Evidence (PMID 32201502; Homo sapiens): Ang I is subsequently converted into the major RAS effector peptide Ang II or Ang (1–8), through activity of the zinc-dependent protease ACE, which hydrolyzes two amino acids from the carboxy terminus of Ang I
13. Angiotensin-2 (Angiotensinogen) [extracellular] up-regulates the activity of AGTR1 [receptor] by binding.
  Evidence (PMID 32201502; Homo sapiens): Ang II initiates most of the RAS-attributed physiologic effects through selective interactions with G-proteincoupled Ang II type 1 (AT1) or type 2 (AT2) receptors and subsequent activation of distinct intra cellular signaling pathways
14. Angiotensin-2 [extracellular] up-regulates the activity of AGTR2 [receptor] by binding.
  Evidence (PMID 32201502; Homo sapiens): Ang II initiates most of the RAS-attributed physiologic effects through selective interactions with G-proteincoupled Ang II type 1 (AT1) or type 2 (AT2) receptors and subsequent activation of distinct intra cellular signaling pathways
15. Angiotensin 1-7 (Angiotensinogen) [extracellular] down-regulates the activity of NfKb-p65/p50 (complex) [nuclear factor] (indirect).
  Evidence (PMID 24168260; Homo sapiens): We hypothesized that the ACE2/Ang-(1-7)/Mas axis protects against pulmonary fibrosis by inhibiting the MAPK/NF-κB pathway.In summary, our study demonstrate that exogenous Ang-(1-7) and ACE2 overexpression protect against BLM- or AngII-induced pulmonary fibrosis by down-regulating the MAPK/NF-κB pathway. However, constant infusion of Ang-(1-7) paradoxically initiates an inflammatory response in the lungs. The antifibrotic effects of Ang-(1-7) noted here make the heptapeptide a strong candidate for a therapeutic target in humans with pulmonary fibrosis.
16. Angiotensin 1-7 [extracellular] up-regulates the activity of MAS1 [receptor] by binding.
  Evidence (PMID 23488800; Homo sapiens): Recent advances have improved our understanding of the renin-angiotensin system (RAS). These have included the recognition that angiotensin (Ang)-(1-7) is a biologically active product of the RAS cascade. The identification of the ACE homologue ACE2, which forms Ang-(1-7) from Ang II, and the GPCR Mas as an Ang-(1-7) receptor have provided the necessary biochemical and molecular background and tools to study the biological significance of Ang-(1-7).
17. EGF (Pro-epidermal growth factor) [extracellular] up-regulates the activity of EGFR [receptor] by binding.
  Evidence (PMID 12297050; Homo sapiens): Epidermal growth factor (egf) regulates cell proliferation and differentiation by binding to the egf receptor (egfr) extracellular region, comprising domains i-iv, with the resultant dimerization of the receptor tyrosine kinase.
18. TGFB1 (Transforming growth factor beta-1 proprotein) [extracellular] up-regulates the activity of TGFBR1 [receptor] by binding.
  Evidence (PMID 22326956; Homo sapiens): TGF-beta signaling mediates a wide range of biological activities in development and disease. TGF-beta ligands signal through heterodimeric type I and type II receptors (TGF-beta receptor type I [TbetaRI, also known as ALK5 and TGFBR1] and TbetaRII) that are members of the serine/threonine kinase family.
19. TNF (Tumor necrosis factor) [extracellular] up-regulates the activity of TNFRSF1A [receptor] by binding.
  Evidence (PMID 23070005; Homo sapiens): For TNFR1, the cytokine TNFα binds to the receptor and triggers its trimerization, which leads to the assembly of the receptor complex and initiation of signaling.
  Evidence (PMID 10634209; Homo sapiens): TNF-induced apoptosis is mediated primarily through the activation of type I receptors
  Evidence (PMID 11502070; Homo sapiens): Binding of tnf to the extracellular domain of tnfrsf1a leads to homotrimerization.
20. SERPINE1 (Plasminogen activator inhibitor 1) [extracellular] up-regulates Fibrosis (phenotype) (indirect).
  Evidence (PMID 29474926; Homo sapiens): Plasminogen activator inhibitor-1 (PAI-1) formed in the injured alveolar epithelium also contributes to pulmonary fibrosis in a manner that involves vitronectin binding.
21. IL6 (Interleukin-6) [extracellular] up-regulates Inflammation (phenotype) (indirect).
  Evidence (PMID 18231581; Homo sapiens): Induction and over-production of proinflammatory cytokines and chemokines, such as IL-6, IL-8, TNF-a and INF-c, were considered to be main mediators in the pathogenesis of SARS
22. S (Spike glycoprotein, Severe acute respiratory syndrome coronavirus 2) [extracellular] down-regulates the activity of ACE2 [receptor] by binding.
  Evidence (PMID 32125455; Homo sapiens): SARS-CoV and likely SARS-CoV-2 lead to downregulation of the ACE2 receptor, but not ACE, through binding of the spike protein with ACE2. This leads to viral entry and replication, as well as severe lung injury.
23. CCL2 (C-C motif chemokine 2) [extracellular] up-regulates Inflammation (phenotype) (indirect).
  Evidence (PMID 32446778; Homo sapiens): In this scenario,the release by immune effector cells of large amounts of pro-in-flammatory cytokines (IFNα, IFNγ, IL-1β, IL-6, IL-12, IL-18, IL-33,TNFα, TGFβ) and chemokines (CXCL10, CXCL8, CXCL9, CCL2, CCL3,CCL5) precipitates and sustains the aberrant systemic inflammatory response.
24. FASLG (Tumor necrosis factor ligand superfamily member 6) [extracellular] up-regulates the activity of FAS [receptor] by binding.
  Evidence (PMID 14965271; Homo sapiens): Fas (CD95) is activated by its natural ligand FasL
  Evidence (PMID 9228058; Homo sapiens, HEK-293 cell, kidney): The death-inducing receptor fas is activated when cross-linked by the type ii membrane protein faslg (fasl)
25. S (Spike glycoprotein, Severe acute respiratory syndrome-related coronavirus) [extracellular] up-regulates Apoptosis (phenotype) (indirect).
  Evidence (PMID 16310778; Chlorocebus aethiops, Vero cell): We demonstrated that the adenovirus-mediated over-expression of SARS-CoV spike (S) protein and its C-terminal domain (S2) induce apoptosis in Vero E6 cells in a time- and dosage-dependent manner
26. S (Spike glycoprotein, Severe acute respiratory syndrome-related coronavirus) [extracellular] up-regulates the activity of EIF2AK3 (indirect).
  Evidence (PMID 16940539; Homo sapiens): SARS-CoV S protein specifically activated PERK but did not significantly affect IRE1/XBP1 or ATF6.
27. S (Spike glycoprotein, Severe acute respiratory syndrome-related coronavirus) [extracellular] down-regulates the activity of ACE2 [receptor] by binding.
  Evidence (PMID 16988814; Homo sapiens): In acute lung injury, such as acid aspiration, pneumonia, or sepsis, the generation of ANG II from ANG I is enhanced by ACE, and ANG II induces acute lung failure through stimulation of the AT1 receptor, while ACE2 and ANG II type 2 receptor negatively regulate this pathway and protect from acute lung failure. On the other hand, SARS-CoV infection is mediated through binding of the SARS-Spike protein to ACE2 or L-SIGN and down-regulates the protective molecule ACE2, and thus leads to severe lung injury and acute lung failure
  Evidence (PMID 14670965; Homo sapiens): The coronavirus spike (S) protein mediates infection of receptor-expressing host cells and is a critical target for antiviral neutralizing antibodies. Angiotensin-converting enzyme 2 (ACE2) is a functional receptor for the coronavirus (severe acute respiratory syndrome (SARS)-CoV) that causes SARS. Here we demonstrate that a 193-amino acid fragment of the S protein (residues 318-510) bound ACE2 more efficiently than did the full S1 domain (residues 12-672). Smaller S protein fragments, expressing residues 327-510 or 318-490, did not detectably bind ACE2.
  Evidence (PMID 18554741; Chlorocebus aethiops): Cell entry of severe acute respiratory syndrome coronavirus (SARS-CoV) is mediated by the viral spike (S) protein. Amino acids 319-510 on the S protein have been mapped as the receptor-binding domain (RBD), which mediates binding to the SARS-CoV receptor angiotensin converting enzyme 2 (ACE2) on SARS-CoV susceptible cells. Here, we demonstrate that the RBD spike protein alone can be internalized together with ACE2. We propose that after binding to ACE2, the RBD spike protein activates the ACE2 mediated cellular endocytosis signal pathway, by which SARS-CoV enters the susceptible cells.
28. S (Spike glycoprotein, Severe acute respiratory syndrome-related coronavirus) [extracellular] increases the expression of DDIT3 [nuclear factor] by transcriptional regulation (indirect).
  Evidence (PMID 16940539; Homo sapiens): Perturbation of the function of endoplasmic reticulum (ER) causes stress leading to the activation of cell signaling pathways known as the unfolded protein response (UPR). Severe acute respiratory syndrome (SARS) coronavirus (SARS-CoV) uses ER as a site for synthesis and processing of viral proteins. In this report, we demonstrate that infection with SARS-CoV induces the UPR in cultured cells. A comparison with M, E, and NSP6 proteins indicates that SARS-CoV spike (S) protein sufficiently induces transcriptional activation of several UPR effectors, including glucose-regulated protein 78 (GRP78), GRP94, and C/EBP homologous protein.
29. S (Spike glycoprotein, Severe acute respiratory syndrome-related coronavirus) [extracellular] increases the expression of HSPA5 by transcriptional regulation (indirect).
  Evidence (PMID 16940539; Homo sapiens): Perturbation of the function of endoplasmic reticulum (ER) causes stress leading to the activation of cell signaling pathways known as the unfolded protein response (UPR). Severe acute respiratory syndrome (SARS) coronavirus (SARS-CoV) uses ER as a site for synthesis and processing of viral proteins. In this report, we demonstrate that infection with SARS-CoV induces the UPR in cultured cells. A comparison with M, E, and NSP6 proteins indicates that SARS-CoV spike (S) protein sufficiently induces transcriptional activation of several UPR effectors, including glucose-regulated protein 78 (GRP78), GRP94, and C/EBP homologous protein.
30. TGFb (protein family: TGFB1, TGFB3, TGFB2) [extracellular] up-regulates the activity of TGFBR2 [receptor] by binding.
  Evidence (PMID 22703233; Homo sapiens, macrophage): TGFbeta signals are transmitted via a cell surface receptor complex consisting of the TGFbeta type I receptor (TbetaRI) and TGFbeta type II receptor (TbetaRII). To initiate signal transduction, TGFbeta binds to TbetaRII, which in turn recruits TbetaRI, leading to the formation of a tetrameric receptor complex.
  Evidence (PMID 22326956; Homo sapiens): TGF-beta signaling mediates a wide range of biological activities in development and disease. TGF-beta ligands signal through heterodimeric type I and type II receptors (TGF-beta receptor type I [TbetaRI, also known as ALK5 and TGFBR1] and TbetaRII) that are members of the serine/threonine kinase family.
31. Interferon-type-I (protein family: IFNA1, IFNA2, IFNA10, IFNA7, IFNA21, IFNA5, IFNA14, IFNA17, IFNB1, IFNW1, IFNA6, IFNA4, IFNA16, IFNA8, IFNK) [extracellular] increases the expression of IFITMs (protein family) [receptor] by transcriptional regulation (indirect).
  Evidence (PMID 25599080; Homo sapiens): The IFITM (interferon-induced transmembrane) proteins comprise a family of interferon-induced antiviral cell-intrinsic restriction factors with high constitutive expression in many cells, including barrier epithelial cells. As their names imply, the expression of human IFITM1, IFITM2, and IFITM3 is also strongly upregulated by both type I and type II interferons
32. Interferon-type-I (protein family) [extracellular] up-regulates the activity of IFNAR (complex) [receptor] by binding.
  Evidence (PMID 11278538; Homo sapiens): Interferons have antiviral, antigrowth and immunomodulatory effects. The human type I interferons, IFN-alpha, IFN-beta, and IFN-omega, induce somewhat different cellular effects but act through a common receptor complex, IFNAR, composed of subunits IFNAR-1 and IFNAR-2. Human IFNAR-2 binds all type I IFNs but with lower affinity and different specificity than the IFNAR complex. Human IFNAR-1 has low intrinsic binding of human IFNs but strongly affects the affinity and differential ligand specificity of the IFNAR complex.
33. PAMPs (stimulus) [extracellular] up-regulates TLRs (protein family) [receptor] (indirect).
  Evidence (PMID 20404851; Homo sapiens): the discovery of Toll-like receptors (TLRs) in the mid-1990s showed that pathogen recognition by the innate immune system is instead actually specific, relying on germline-encoded pattern-recognition receptors (PRRs) that have evolved to detect components of foreign pathogens referred to as pathogen-associated molecular patterns (PAMPs)
34. ER stress (stimulus) [extracellular] up-regulates BID (indirect).
  Evidence (PMID 22492984; Homo sapiens): Exposure to stress results in the induction of bh3-only proteins, which neutralise the pro-survival proteins
35. ER stress (stimulus) [extracellular] up-regulates BCL2L11 (indirect).
  Evidence (PMID 22492984; Homo sapiens): Exposure to stress results in the induction of bh3-only proteins, which neutralise the pro-survival proteins
36. 4E2RCat (chemical) down-regulates the activity of EIF4E by chemical inhibition.
  Evidence (PMID 21507972; Homo sapiens, epithelial cell): Characterization of 4E2RCat, an inhibitor of eIF4E-eIF4G interaction. Herein we describe a molecule from this screen that prevents the interaction between eIF4E (the cap-binding protein) and eIF4G (a large scaffolding protein), inhibiting cap-dependent translation. This inhibitor significantly decreased human coronavirus 229E (HCoV-229E) replication, reducing the percentage of infected cells and intra- and extracellular infectious virus titers.
37. ORF4b (Non-structural protein ORF4b, Betacoronavirus England 1) down-regulates the activity of TBK1 by binding.
  Evidence (PMID 26631542; Homo sapiens, HEK-293 cell): Previous studies have shown that MERS-CoV ORF4b antagonizes the early antiviral alpha/beta interferon (IFN-α/β) response, which may significantly contribute to MERS-CoV pathogenesis; however, the underlying mechanism is poorly understood. Here, we found that ORF4b in the cytoplasm could specifically bind to TANK binding kinase 1 (TBK1) and IκB kinase epsilon (IKKε), suppress the molecular interaction between mitochondrial antiviral signaling protein (MAVS) and IKKε, and inhibit IFN regulatory factor 3 (IRF3) phosphorylation and subsequent IFN-β production. these results indicate that MERS-CoV ORF4b inhibits the induction of type I IFN through a direct interaction with IKKε/TBK1 in the cytoplasm
38. ORF4b (Non-structural protein ORF4b, Betacoronavirus England 1) down-regulates the activity of IKBKE by binding.
  Evidence (PMID 26631542; Homo sapiens): Previous studies have shown that MERS-CoV ORF4b antagonizes the early antiviral alpha/beta interferon (IFN-α/β) response, which may significantly contribute to MERS-CoV pathogenesis; however, the underlying mechanism is poorly understood. Here, we found that ORF4b in the cytoplasm could specifically bind to TANK binding kinase 1 (TBK1) and IκB kinase epsilon (IKKε), suppress the molecular interaction between mitochondrial antiviral signaling protein (MAVS) and IKKε, and inhibit IFN regulatory factor 3 (IRF3) phosphorylation and subsequent IFN-β production. these results indicate that MERS-CoV ORF4b inhibits the induction of type I IFN through a direct interaction with IKKε/TBK1 in the cytoplasm
39. SMAD7 (SMAD family member 7) down-regulates the quantity of SMAD3 by transcriptional regulation.
  Evidence (PMID 30017632; Homo sapiens): The downstream molecules including mad2, smad3, smad4 and smad7 are involved in TGF-β1-induced EMT,while Smad7 blocks the smad3 expression
40. SMAD7 down-regulates the activity of TGFBR1 [receptor] by binding.
  Evidence (PMID 30017632; Homo sapiens): Smad7 inhibits both transforming growth factor β (TGF-β)- and BMP-induced Smad signaling. Smad7 can use both surfaces in its interaction with the ALK-2, -3, and -4 receptors, but only the basic groove is used in the interaction between Smad7 and the TGF-β type I receptor (TβRI, also known as ALK-5).
41. Papain-like proteinase (Replicase polyprotein 1ab, Severe acute respiratory syndrome-related coronavirus) down-regulates the activity of TRAF6 by deubiquitination.
  Evidence (PMID 31226023; Homo sapiens): Also, SARS-CoVPLPro catalyzed deubiquitination ofTNF-receptor-associatedfactor3(TRAF3)and TRAF6, thereby suppressing IFN-I and proinflammatory cytokines induced by TLR7 agonist
42. Papain-like proteinase (Replicase polyprotein 1ab, Severe acute respiratory syndrome-related coronavirus) down-regulates the activity of TRAF3 by deubiquitination.
  Evidence (PMID 31226023; Homo sapiens): Overexpressing PLPro of SARS-CoV or MERS-CoV significantly reduced the expression of IFN-β and proinflammatory cytokines in MDA5-stimulated 293T cells (83).Also, SARS-CoVPLPro catalyzed deubiquitination of TNF-receptor-associated factor3 (TRAF3) and TRAF6, thereby suppressing IFN-I and proinflammatory cytokines induced by TLR7 agonist (63). The deubiquitinating activity of SARS-CoV PLPro also suppressed a constitutively active phosphomimetic IRF3, suggesting its involvement in the postactivation signaling of IRF3
43. Papain-like proteinase (Replicase polyprotein 1ab, Severe acute respiratory syndrome-related coronavirus) down-regulates the activity of IRF3 [nuclear factor] by deubiquitination.
  Evidence (PMID 25481026; Homo sapiens): Here we show that PLpro also inhibits IRF3 activation at a step after phosphorylation and that this inhibition is dependent on the de-ubiquitination (DUB) activity of PLpro. We found that PLpro is able to block the type I IFN induction of a constitutively active IRF3, but does not inhibit IRF3 dimerization, nuclear localization or DNA binding. However, inhibition of PLpro's DUB activity by mutagenesis blocked the IRF3 inhibition activity of PLpro, suggesting a role for IRF3 ubiquitination in induction of a type I IFN innate immune response.
44. Papain-like proteinase (Replicase polyprotein 1ab, Severe acute respiratory syndrome-related coronavirus) down-regulates the activity of STING1 by binding.
  Evidence (PMID 22312431; Homo sapiens): Here we show that human coronavirus (HCoV) NL63 and severe acute respiratory syndrome (SARS) CoV papain-like proteases (PLP) antagonize innate immune signaling mediated by STING (stimulator of interferon genes, also known as MITA/ERIS/MYPS). STING resides in the endoplasmic reticulum and upon activation, forms dimers which assemble with MAVS, TBK-1 and IKKε, leading to IRF-3 activation and subsequent induction of interferon (IFN). We found that expression of the membrane anchored PLP domain from human HCoV-NL63 (PLP2-TM) or SARS-CoV (PLpro-TM) inhibits STING-mediated activation of IRF-3 nuclear translocation and induction of IRF-3 dependent promoters. Both catalytically active and inactive forms of CoV PLPs co-immunoprecipitated with STING
45. Uridylate-specific endoribonuclease (Replicase polyprotein 1ab, Severe acute respiratory syndrome-related coronavirus) down-regulates the activity of IFIH1 (indirect).
  Evidence (PMID 28158275; Homo sapiens): Here we show that the coronavirus endonuclease (EndoU) activity is key to prevent early induction of double-stranded RNA (dsRNA) host cell responses. Replication of EndoU-deficient coronaviruses is greatly attenuated in vivo and severely restricted in primary cells even during the early phase of the infection. Collectively our results demonstrate that the coronavirus EndoU efficiently prevents simultaneous activation of host cell dsRNA sensors, such as Mda5, OAS and PKR. It is thus tempting to propose that viral dsRNA represents the natural substrate of the coronavirus EndoU. However, it remains to be determined which kind of viral dsRNA is cleaved by the EndoU or triggers Mda5, OAS, and PKR activation.
46. Uridylate-specific endoribonuclease (Replicase polyprotein 1ab, Severe acute respiratory syndrome-related coronavirus) down-regulates the activity of EIF2AK2 (indirect).
  Evidence (PMID 28158275; Homo sapiens): Here we show that the coronavirus endonuclease (EndoU) activity is key to prevent early induction of double-stranded RNA (dsRNA) host cell responses. Replication of EndoU-deficient coronaviruses is greatly attenuated in vivo and severely restricted in primary cells even during the early phase of the infection. Collectively our results demonstrate that the coronavirus EndoU efficiently prevents simultaneous activation of host cell dsRNA sensors, such as Mda5, OAS and PKR. It is thus tempting to propose that viral dsRNA represents the natural substrate of the coronavirus EndoU. However, it remains to be determined which kind of viral dsRNA is cleaved by the EndoU or triggers Mda5, OAS, and PKR activation.
47. N (Nucleoprotein, Severe acute respiratory syndrome coronavirus 2) down-regulates the activity of G3BP1 by binding.
  Evidence (PMID 32353859; Homo sapiens): N targets stress granule protein G3BP1, an essential antiviral protein which is known to induce innate immune response through multiple mechanisms
48. PRKACA (cAMP-dependent protein kinase catalytic subunit alpha) up-regulates FLNA by phosphorylation at Ser2152 (TRRRRAPsVANVGSH).
  Evidence (PMID 15228085; Homo sapiens): Site-directed mutagenesis analysis indicated that serine 2152 is the unique substrate in the c-terminal region of abp for endogenously activated pka.
49. M (Membrane protein, Severe acute respiratory syndrome-related coronavirus) down-regulates the activity of AKT (protein family) (indirect).
  Evidence (PMID 25271362; Homo sapiens, HEK-293FT cell): Consistent with our previous result, we detected a reduced phosphorylated PKB/Akt level and diminished PKB/Akt activity in mammalian cells expressing M-protein.
50. M (Membrane protein, Severe acute respiratory syndrome-related coronavirus) up-regulates the activity of CASP8 (indirect).
  Evidence (PMID 25271362; Homo sapiens): Taken together, our results demonstrated that expression of M-protein causes activation of both caspases 8 and 9 via the PKB/Akt signalling cascades.
51. M (Membrane protein, Severe acute respiratory syndrome-related coronavirus) up-regulates the activity of CASP9 (indirect).
  Evidence (PMID 25271362; Homo sapiens): Taken together, our results demonstrated that expression of M-protein causes activation of both caspases 8 and 9 via the PKB/Akt signalling cascades.
52. 3a (ORF3a protein, Severe acute respiratory syndrome-related coronavirus) down-regulates the quantity of IFNAR (complex) [receptor] (indirect).
  Evidence (PMID 20020050; Homo sapiens): The 3a protein was found to induce serine phosphorylation within the IFN alpha-receptor subunit 1 (IFNAR1) degradation motif and to increase IFNAR1 ubiquitination. Confocal microscopic analysis showed increased translocation of IFNAR1 into the lysosomal compartment and flow cytometry showed reduced levels of IFNAR1 in 3a-expressing cells. These results provide further mechanistic details of the pro-apoptotic effects of the SARS-CoV 3a protein, and suggest a potential role for it in attenuating interferon responses and innate immunity.
53. 3a (ORF3a protein, Severe acute respiratory syndrome-related coronavirus) up-regulates the activity of p38 (protein family) (indirect).
  Evidence (PMID 18632968; Homo sapiens, HuH-7 cell): Severe Acute Respiratory Syndrome Coronavirus 3a Protein Activates the Mitochondrial Death Pathway Through p38 MAP Kinase Activation
54. 3a (ORF3a protein, Severe acute respiratory syndrome-related coronavirus) up-regulates the activity of CASP9 (indirect).
  Evidence (PMID 18632968; Homo sapiens): Thus, caspase-9 activation and cytochrome c release in cells expressing the 3a protein indicated that this viral protein also activates the intrinsic pathway of apoptosis.
55. 3a (ORF3a protein, Severe acute respiratory syndrome-related coronavirus) up-regulates the activity of CYCS (indirect).
  Evidence (PMID 18632968; Homo sapiens): Thus, caspase-9 activation and cytochrome c release in cells expressing the 3a protein indicated that this viral protein also activates the intrinsic pathway of apoptosis.
56. 3b (ORF3b protein, Severe acute respiratory syndrome-related coronavirus) up-regulates the activity of Apoptosis (phenotype) (indirect).
  Evidence (PMID 16965829; Chlorocebus aethiops): Over-expression of severe acute respiratory syndrome coronavirus 3b protein induces both apoptosis and necrosis in Vero E6 cells
57. 3b (ORF3b protein, Severe acute respiratory syndrome-related coronavirus) up-regulates the activity of AP1 (complex) [nuclear factor] (indirect).
  Evidence (PMID 21561061; Homo sapiens): SARS-CoV Accessory Protein 3b Induces AP-1 TranscriptionalActivity
58. 3b (ORF3b protein, Severe acute respiratory syndrome-related coronavirus) up-regulates the activity of JNK (protein family) (indirect).
  Evidence (PMID 21561061; Homo sapiens): An enhanced phosphorylation of JNK and MEK4 was observed in cells expressing 3b ascompared to control cells expressing GFP
59. 3b (ORF3b protein, Severe acute respiratory syndrome-related coronavirus) up-regulates the activity of ERK1/2 (protein family) (indirect).
  Evidence (PMID 21561061; Homo sapiens): 3b Augments c-Fos Levels by Activating the ERK Pathway.   An increase of∼2.0-fold inphospho ERK (Thr-202/Tyr-204) levels in 3b-expressing Huh7cells as compared to GFP-transfected control cells (Figure 4a)was observed. This increase in phospho ERK levels was also
60. 3b (ORF3b protein, Severe acute respiratory syndrome-related coronavirus) down-regulates the activity of IRF3 [nuclear factor] (indirect).
  Evidence (PMID 17108024; Homo sapiens): The data presented here indicate that N protein inhibits interferon production, while ORF 3b and ORF 6 proteins are able to inhibit both interferon production and interferon signaling. IRF-3 activation is inhibited in cells that express ORF 3b, ORF 6, or N protein, and NF-κB is inhibited in cells expressing N protein.ORF 3b, ORF 6, and N proteins all effectively inhibit phosphorylation of IRF-3.SARS-CoV ORF 3b, ORF 6, and N proteins all inhibit activation of IRF-3 by phosphorylation and binding of IRF-3 to a promoter with IRF-3 binding sites.
61. 3b (ORF3b protein, Severe acute respiratory syndrome-related coronavirus) up-regulates the activity of MAP2K4 (indirect).
  Evidence (PMID 21561061; Homo sapiens): An enhanced phosphorylation of JNK and MEK4 was observed in cells expressing 3b ascompared to control cells expressing GFP
62. 6 (ORF6 protein, Severe acute respiratory syndrome-related coronavirus) up-regulates Apoptosis (phenotype) (indirect).
  Evidence (PMID 18708124; Chlorocebus aethiops): A SARS-CoV protein, ORF-6, induces caspase-3 mediated, ER stress and JNK-dependent apoptosis
63. 6 (ORF6 protein, Severe acute respiratory syndrome-related coronavirus) down-regulates the activity of IRF3 [nuclear factor] (indirect).
  Evidence (PMID 17108024; Homo sapiens): The data presented here indicate that N protein inhibits interferon production, while ORF 3b and ORF 6 proteins are able to inhibit both interferon production and interferon signaling. IRF-3 activation is inhibited in cells that express ORF 3b, ORF 6, or N protein, and NF-κB is inhibited in cells expressing N protein.ORF 3b, ORF 6, and N proteins all effectively inhibit phosphorylation of IRF-3.SARS-CoV ORF 3b, ORF 6, and N proteins all inhibit activation of IRF-3 by phosphorylation and binding of IRF-3 to a promoter with IRF-3 binding sites.
64. 7a (ORF7a protein, Severe acute respiratory syndrome-related coronavirus) up-regulates Apoptosis (phenotype) (indirect).
  Evidence (PMID 17686858; Chlorocebus aethiops, Vero cell): Cells expressing the ORF7a or ORF7b protein undergo apoptosis.
65. 7a (ORF7a protein, Severe acute respiratory syndrome-related coronavirus) up-regulates the activity of p38 (protein family) (indirect).
  Evidence (PMID 16378980; Homo sapiens, HEK-293 cell): While there is a low level of activated p38 normally found in 293T cells, expression of 7a-protein stimulated larger amounts of activated p38 during the 24-h time course.
66. 9b (ORF9b protein, Severe acute respiratory syndrome-related coronavirus) destabilizes TRAF6 (indirect).
  Evidence (PMID 25135833; Homo sapiens): SARS-coronavirus Open Reading frame-9b Suppresses Innate Immunity by Targeting Mitochondria and the MAVS/TRAF3/TRAF6 Signalosome. Acting on mitochondria, ORF-9b targets the mitochondrial-associated adaptor molecule MAVS signalosome by usurping PCBP2 and the HECT domain E3 ligase AIP4 to trigger the degradation of MAVS, TRAF3, and TRAF 6.
67. 9b (ORF9b protein, Severe acute respiratory syndrome-related coronavirus) destabilizes MAVS (indirect).
  Evidence (PMID 25135833; Homo sapiens): SARS-coronavirus Open Reading frame-9b Suppresses Innate Immunity by Targeting Mitochondria and the MAVS/TRAF3/TRAF6 Signalosome. Acting on mitochondria, ORF-9b targets the mitochondrial-associated adaptor molecule MAVS signalosome by usurping PCBP2 and the HECT domain E3 ligase AIP4 to trigger the degradation of MAVS, TRAF3, and TRAF 6.
68. 9b (ORF9b protein, Severe acute respiratory syndrome-related coronavirus) destabilizes TRAF3 (indirect).
  Evidence (PMID 25135833; Homo sapiens): SARS-coronavirus Open Reading frame-9b Suppresses Innate Immunity by Targeting Mitochondria and the MAVS/TRAF3/TRAF6 Signalosome. Acting on mitochondria, ORF-9b targets the mitochondrial-associated adaptor molecule MAVS signalosome by usurping PCBP2 and the HECT domain E3 ligase AIP4 to trigger the degradation of MAVS, TRAF3, and TRAF 6.
69. E (Envelope small membrane protein, Severe acute respiratory syndrome-related coronavirus) up-regulates the activity of SDCBP [extracellular] by relocalization.
  Evidence (PMID 25122212; Chlorocebus aethiops): Overall, these results support the hypothesis that the interaction of E protein PBM with syntenin facilitates the recruitment of syntenin in the cytosol and leads to p38 MAPK activation.
70. E (Envelope small membrane protein, Severe acute respiratory syndrome-related coronavirus) up-regulates the activity of p38 (protein family) (indirect).
  Evidence (PMID 25122212; Mus musculus, lung): Interestingly, an increase in p38 MAPK activation was observed during infection with viruses containing E protein PBM, similarly to what was observed in the lungs of SARS-CoV-infected mice. These results indicated that the E protein PBM is involved in p38 MAPK activation in response to SARS-CoV infection.
71. E (Envelope small membrane protein, Severe acute respiratory syndrome-related coronavirus) down-regulates the activity of BCL2L1 (indirect).
  Evidence (PMID 16048439; Homo sapiens, JURKAT cell): SARS-CoV E protein induces apoptosis by 'sequestering' Bcl-xL to the membranes of ER and Golgi, where the SARS-CoV E protein is located. As a consequence, the existing balance between pro-survival protein Bcl-xL and pro-apoptotic proteins, including Bax and BH3-domain-only proteins, is tipped by SARS CoV E protein, so that sequestered Bcl-xL could not fulfil its normal function in inhibition of apoptosis.   This result implied that SARS-CoV E protein might induce T-cell apoptosis via a pathway antagonistic to the mitochondrion-dependent mechanism of Bcl-xL.
72. E (Envelope small membrane protein, Severe acute respiratory syndrome-related coronavirus) down-regulates the activity of ERN1 (indirect).
  Evidence (PMID 22028656; Chlorocebus aethiops, Vero cell): SARS-CoV E protein down-regulated the signaling pathway inositol-requiring enzyme 1 (IRE-1) of the unfolded protein response, but not the PKR-like ER kinase (PERK) or activating transcription factor 6 (ATF-6) pathways, and reduced cell apoptosis.
73. RACK1 (Small ribosomal subunit protein RACK1) up-regulates the activity of LARP4B by binding.
  Evidence (PMID 20573744; Homo sapiens, T-REx 293 cell): Here we show that LARP4B is a cytoplasmic protein that co-sediments with polysomes and accumulates upon stress induction in stress granules. Biochemical studies further show that the protein interacts with two key factors of the translational machinery, namely, the cytoplasmic poly(A) binding protein (PABPC1) and the receptor for activated C Kinase (RACK1). The biochemical and functional data of LARP4B presented in this study suggest a possible mode of action of LARP4B in translation. Assuming that LARP4B interacts with mRNA-associated PABPC1 and RACK1 simultaneously, it may form a bridge between the 3′ end of mRNAs and the initiating ribosome. This process would lead to mRNA circularization, possibly in an analogous way as it has been described for PABPC1 and eIF4G, the scaffold protein of the cap-binding complex.
74. RACK1 up-regulates the activity of PPP2CA by binding.
  Evidence (PMID 24726876; Homo sapiens): RACK1 Mediates the Formation of the IRF3-RACK1-PP2A Complex and Promotes the Dephosphorylation of IRF3.Here we report that IRF3 is deactivated via dephosphorylation mediated by the serine and threonine phosphatase PP2A and its adaptor protein RACK1. The PP2A-RACK1 complex negatively regulated the IRF3 pathway after LPS or poly(I:C) stimulation or Sendai virus (SeV) infection.
75. CSNK2A1 (Casein kinase II subunit alpha) down-regulates the activity of G3BP1 by phosphorylation at Ser149 (VTEPQEEsEEEVEEP).
  Evidence (PMID 27920254; Homo sapiens, U2-OS cell): We also show that casein kinase 2 phosphorylates G3BP1 at serine 149 in vitro and in cells. These data support a role for casein kinase 2 in regulation of protein synthesis by downregulating stress granule formation through G3BP1.CK2 regulates SG disassembly during stress recovery.G3BP1 is among the strongest SG nucleating proteins, and previous work indicated that G3BP1 phosphorylation at S149 restricts stress granule assembly by partly inhibiting G3BP1 oligomerization
76. CSNK2A1 down-regulates EIF4EBP1 by phosphorylation at Ser112 (KRAGGEEsQFEMDI).
  Evidence (PMID 12588975; Homo sapiens): Phosphorylation at s112 directly affects binding of 4e-bp1 to eif4e without influencing phosphorylation of other sites.
77. MCL1 (Induced myeloid leukemia cell differentiation protein Mcl-1) down-regulates BAX by binding.
  Evidence (PMID 17289999; Homo sapiens): Which of the multiple pro-survival proteins that can bind Bax (fig. S15A) can functionally restrain it? Mcl-1 must, because neutralizing Mcl-1 by enforced Noxa expression rendered MEFs containing only Bax (Bak KO cells) sensitive to the Bad BH3 mimetic ABT-737 (Fig. 4A), which inactivates Bcl-2, Bcl-xL, and Bcl-w
78. MAP3K1 (Mitogen-activated protein kinase kinase kinase 1) up-regulates the activity of MAP2K4 by phosphorylation at Thr261 (LVDSIAKtRDAGCRP).
  Evidence (PMID 9712898; Homo sapiens): The gck-ctd-mekk1 interaction is sufficiently stable to support mekk1 s phosphorylation of its substrate, sek1
79. MAP3K1 up-regulates MAP2K6 by phosphorylation at Thr211 (LVDSVAKtIDAGCKP).
  Evidence (PMID 9712898; Homo sapiens): Both wild type and kinase-inactive mutant rip immunoprecipitates can active mkk6 in vitrohe sapks are activated by at least two meks, sapk/erk kinase-1 (sek1, also called mapk-kinase (mkk)) and mkk7
80. 8a (ORF8a protein, Severe acute respiratory syndrome-related coronavirus) up-regulates Apoptosis (phenotype) (indirect).
  Evidence (PMID 17597455; Homo sapiens, HuH-7 cell): Open Reading Frame 8a of the Human Severe Acute Respiratory Syndrome Coronavirus Not Only Promotes Viral Replication but Also Induces Apoptosis
81. 8a (ORF8a protein, Severe acute respiratory syndrome-related coronavirus) down-regulates the activity of IRF3 [nuclear factor] by binding.
  Evidence (PMID 29294448; Homo sapiens): Accessory proteins 8b and 8ab of severe acute respiratory syndrome coronavirus suppress the interferon signaling pathway by mediating ubiquitin-dependent rapid degradation of interferon regulatory factor 3.We also found that proteins 8b and 8ab could physically interact with IRF3. Overexpression of 8b and 8ab resulted in the reduction of poly (I:C)-induced IRF3 dimerization and inhibition of the IFN-β signaling pathway.
82. 7b (Protein non-structural 7b, Severe acute respiratory syndrome-related coronavirus) up-regulates Apoptosis (phenotype) (indirect).
  Evidence (PMID 17686858; Chlorocebus aethiops, Vero cell): Cells expressing the ORF7a or ORF7b protein undergo apoptosis.
83. 8b (ORF8b protein, Severe acute respiratory syndrome-related coronavirus) down-regulates the activity of IRF3 [nuclear factor] by binding.
  Evidence (PMID 29294448; Homo sapiens): Accessory proteins 8b and 8ab of severe acute respiratory syndrome coronavirus suppress the interferon signaling pathway by mediating ubiquitin-dependent rapid degradation of interferon regulatory factor 3.We also found that proteins 8b and 8ab could physically interact with IRF3. This counteracting effect was partially mediated by protein 8b/8ab-induced degradation of IRF3 in a ubiquitin-proteasome-dependent manner. Taken together, we propose that SARS-CoV may exploit the unique functions of proteins 8b and 8ab as novel mechanisms to overcome the effect of IFN response during virus infection..
84. SACM1L (Phosphatidylinositol-3-phosphatase SAC1) down-regulates the quantity of phosphatidylinositol 4-phosphate (small molecule) [receptor] by chemical modification.
  Evidence (PMID 22253445; Chlorocebus aethiops): To investigate whether kinase activity could account for the different effects of the PI kinases on SARS-CoV S-mediated entry and to test whether PI4P lipids directly regulate viral entry independent of PI4KB, VeroE6 cells were transiently transfected with the SAC1 gene, a PI phosphatase that specifically converts PI4P lipids back to PI (27). These results indicate that PI4P is indispensable for SARS-CoV S-mediated entry and suggest that PI4KB mediates SARS-CoV S entry by regulating the level of cellular PI4P.
85. PI4KB (Phosphatidylinositol 4-kinase beta) up-regulates the quantity of phosphatidylinositol 4-phosphate (small molecule) [receptor] by chemical modification.
  Evidence (PMID 22253445; Chlorocebus aethiops): Interestingly, we found that PI4P, the product of PI4KB catalysis, creates a lipid microenvironment that is required for SARS-CoV S-mediated entry.
86. Viral_replication (stimulus) up-regulates Viral_dsRNA (stimulus) (indirect).
  Evidence (PMID 31226023; Homo sapiens): Double-stranded RNA (dsRNA), a common intermediate during the replication of DNA and RNA viruses.
87. EP300 (Histone acetyltransferase p300) [nuclear factor] stabilizes SMAD3 by acetylation at Lys378 (TIRMSFVkGWGAEYR).
  Evidence (PMID 16862174; Homo sapiens): Smad proteins are crucial for the intracellular signaling of transforming growth factor-beta (TGF-beta). Upon their receptor-induced activation, Smad proteins are phosphorylated and translocated to the nucleus to activate the transcription of a select set of target genes. Here, we show that the co-activator p300/CBP bound and acetylated Smad3 as well as Smad2 in vivo, and that the acetylation was stimulated by TGF-beta.A major acetylation site of Smad3 by p300/CBP is Lys-378 in the MH2 domain (Smad3C) known to be critical for the regulation of transcriptional activity.
88. phosphatidylinositol 4-phosphate (small molecule) [receptor] up-regulates Receptor_mediated_ endocytosis (phenotype) (indirect).
  Evidence (PMID 22253445; Chlorocebus aethiops): Further research suggested that PI4P plays an essential role in SARS-CoV spike-mediated entry, which is regulated by the PI4P lipid microenvironment.
89. TMPRSS2 (Transmembrane protease serine 2) [receptor] up-regulates the activity of S (Spike glycoprotein, Severe acute respiratory syndrome coronavirus 2) [extracellular] by cleavage.
  Evidence (PMID 32142651; Homo sapiens): Here, we demonstrate that SARS-CoV-2 uses the SARS-CoV receptor ACE2 for entry and the serine protease TMPRSS2 for S protein priming. The Cellular Serine Protease TMPRSS2 Primes SARS-2- S for Entry, and a Serine Protease Inhibitor Blocks SARS-CoV-2 Infection of Lung Cells

Genes: 3a, 3b, 6, 7a, 7b, 8a, 8b, 9b, ACE, ACE2, AGT, AGTR1, AGTR2, AKT1, AKT2, AKT3, AP2A2, AP2B1, AP2M1, AP2S1, APAF1, ATF2, ATF4, ATF6, BAD, BAX, BCL2, BCL2L1, BCL2L11, BID, CASP1, CASP3, CASP6, CASP8, CASP9, CCL2, CHUK, CLTA, CLTB, CLTC, CLTCL1, CREB1, CSNK2A1, CTSB, CTSL, CYCS, DDIT3, DDX1, DDX21, E, EGF, EGFR, EIF2AK2, EIF2AK3, EIF2S1, EIF4E, EIF4EBP1, EP300, ERN1, FADD, FAS, FASLG, FLNA, FOS, G3BP1, G3BP2, GRB2, HSPA5, IFIH1, IFITM1, IFITM2, IFITM3, IFITM5, IFNA1, IFNA10, IFNA14, IFNA16, IFNA17, IFNA2, IFNA21, IFNA4, IFNA5, IFNA6, IFNA7, IFNA8, IFNAR1, IFNAR2, IFNB1, IFNK, IFNW1, IKBKB, IKBKE, IKBKG, IL18, IL1B, IL6, IRF3, IRF9, JAK1, JUN, KRAS, LARP4B, M, MAP2K1, MAP2K2, MAP2K3, MAP2K4, MAP2K6, MAP2K7, MAP3K1, MAP3K7, MAPK1, MAPK10, MAPK11, MAPK12, MAPK13, MAPK14, MAPK3, MAPK8, MAPK9, MAS1, MAVS, MCL1, MYD88, N, NFKB1, NFKBIA, NLRP3, ORF4b, PABPC1, PARP1, PI4KB, PIK3CA, PIK3R1, PPP1CC, PPP1R15A, PPP2CA, PRKACA, PYCARD, RACK1, RAF1, RELA, REN, RIGI, RIPK1, S, SACM1L, SDCBP, SERPINE1, SMAD3, SMAD4, SMAD7, SOS1, STAT1, STAT2, STING1, TBK1, TGFB1, TGFB2, TGFB3, TGFBR1, TGFBR2, TICAM1, TLR1, TLR10, TLR2, TLR3, TLR4, TLR5, TLR6, TLR7, TLR8, TLR9, TMPRSS2, TNF, TNFRSF1A, TRADD, TRAF3, TRAF6, TYK2, XBP1, rep

Pathway: COVID-19 Causal Network (part 1 of 3)
SIGNOR pathway: SIGNOR-CCN